An enzyme

This enzyme is Deleted entry.
EC 2.7.1.75
Class: Transferases > Transferring phosphorus-containing groups > Phosphotransferases with an alcohol group as acceptor

Comment
* Deleted entry: thymidine kinase. Now EC 2.7.1.21 thymidine kinase

History
* EC 2.7.1.75 created 1972, deleted 1976
